L-serine degradation

Organism: Homo sapiens
Source: HumanCyc (Pathway Commons 12) SERDEG-PWY

Steps:

Step 1: L-serine → pyruvate + ammonia + H+
ser -> ammonia + H+ + pyruvate
Takes place in: cytosol
Catalysed by: L-serine dehydratase (SDS) | Serine dehydratase-like (SDSL) (EC 4.3.1.17)

Participating genes (2): SDS, SDSL